MNXR205941: reaction in the MetaNetX namespace

Reaction: leukotriene F4 [side 1] = leukotriene F4 [side 2]
Mass and charge balanced. Transport between compartments.
Compounds:
- leukotriene F4 (MNXM738698; chebi:133618), C28H42N2O8S, charge -2, SMILES CCCCC/C=C\C/C=C\C=C\C=C\[C@@H](SC[C@H](NC(=O)CC[C@H]([NH3+])C(=O)[O-])C(=O)[O-])[C@@H](O)CCCC(=O)[O-]

The same reaction in each source database:
- VMH LEUKTRF4t: leukotriene F4 [extracellular] => leukotriene F4 [cytosol]
